Organism: Homo sapiens

Complexes listed under this subunit:
1. [this subunit] x2 [PDB; PDB:4btw, PDB:1us1, PDB:2y74, PDB:2c10, PDB:8s1z, PDB:1pu4, PDB:2y73, PDB:4btx]

Subunit: AOC3